Pathway figure: Important pathway map of co-enrichment pathways of DEGs and DAMs
Paper: Integrated metabolomics and transcriptomics analysis unveils key metabolic pathways and potential biomarkers in clear cell renal cell carcinoma. Xiaoguang Zhou, et al. Discov Oncol. 2026 Dec;17(NA). PMC13212827, F5
Candidate Homo sapiens genes, from OCR of the figure and alias matching: DIP, TH, AGL

Caption: Important pathway map of co-enrichment pathways of DEGs and DAMs. a Purine metabolism pathway. b Glycerophospholipid metabolism pathway
